Organism: Treponema pallidum subsp. pallidum (strain SS14)

Sub-pathway: D-glyceraldehyde 3-phosphate and acetaldehyde from 2-deoxy-alpha-D-ribose 1-phosphate
Step 2 of 2: Deoxyribose-phosphate aldolase, gene deoC (TPASS_0264), UniProt B2S2L2, EC 4.1.2.4
  2-deoxy-D-ribose 5-phosphate = D-glyceraldehyde 3-phosphate + acetaldehyde [RHEA:12821]
  Location: Cytoplasm
  Evidence for the pathway: by sequence model

Pathway: 2-deoxy-D-ribose 1-phosphate degradation (carbohydrate degradation) in Treponema pallidum subsp. pallidum (strain SS14).
